Reaction: adenosine 3',5'-bisphosphate + [Heparan sulfate]-N-sulfoglucosamine = 3'-phosphoadenylyl sulfate + [Heparan sulfate]-glucosamine
Not balanced or not checked.
Compounds:
- adenosine 3',5'-bisphosphate (MNXM1103458; chebi:58343), C10H11N5O10P2, charge -4, SMILES NC1=NC=NC2=C1N=CN2[C@@H]1O[C@H](COP(=O)([O-])[O-])[C@@H](OP(=O)([O-])[O-])[C@H]1O
- [Heparan sulfate]-N-sulfoglucosamine (MNXM738955; seedM:cpd17377)
- 3'-phosphoadenylyl sulfate (MNXM1104555; chebi:58339), C10H11N5O13P2S, charge -4, SMILES NC1=NC=NC2=C1N=CN2[C@@H]1O[C@H](COP(=O)([O-])OS(=O)(=O)[O-])[C@@H](OP(=O)([O-])[O-])[C@H]1O
- [Heparan sulfate]-glucosamine (MNXM741655; seedM:cpd17376)

The same reaction in each source database:
- ModelSEED: 3-phosphoadenylylsulfate + [Heparan sulfate]-glucosamine = Adenosine 3-5-bisphosphate + 2 H+ + [Heparan sulfate]-N-sulfoglucosamine

Names: 3'-phosphoadenylyl-sulfate:[heparan sulfate]-glucosamine N-sulfotransferase; 3'-phosphoadenylyl-sulfate:[heparan sulfate]-glucosamineN-sulfotransferase; R02122; [heparan sulfate]-glucosamine N-sulfotransferase
EC numbers: 2.8.2.8 ([heparan sulfate]-glucosamine N-sulfotransferase)
Source identifiers: ModelSEED rxn14032
MetaNetX MNXR147528
